# Leukocyte-associated immunoglobulin-like receptor 1 (gene LAIR1, UniProt Q6GTX8, HMDBP07769, locus 19q13.4); also called CD305 antigen, LAIR-1, hLAIR1

Organism: Homo sapiens
Location: Cell membrane; Single-pass type I membrane protein
General function: Involved in protein binding
Specific function: Functions as an inhibitory receptor that plays a constitutive negative regulatory role on cytolytic function of natural killer (NK) cells, B-cells and T-cells. Activation by Tyr phosphorylation results in recruitment and activation of the phosphatases PTPN6 and PTPN11. It also reduces the increase of intracellular calcium evoked by B-cell receptor ligation. May also play its inhibitory role independently of SH2-containing phosphatases. Modulates cytokine production in CD4+ T-cells, downregulating IL2 and IFNG production while inducing secretion of transforming growth factor beta. Down-regulates also IgG and IgE production in B-cells as well as IL8, IL10 and TNF secretion. Inhibits proliferation and induces apoptosis in myeloid leukemia cell lines as well as prevents nuclear translocation of NF-kappa-B p65 subunit/RELA and phosphorylation of I-kappa-B alpha/CHUK in these cells. Inhibits the differentiation of peripheral blood precursors towards dendritic cells

## Associated metabolites
Calcium

## References
PMID 19349973, PMID 15489334, PMID 9285412, PMID 10229813, PMID 10764762, PMID 9692876, PMID 10540327, PMID 11069054, PMID 11160222, PMID 12072189, PMID 14565933, PMID 12757266, PMID 14604962, PMID 15939744, PMID 15950745, PMID 16380958